microRNA: hsa-miR-6881-3p
Species: Homo sapiens
Database: miRTarBase
Content: experimentally tested microRNA to target interactions; genes are those of the organism named

Repressed targets with strong evidence (1):
- SMAD4 (SMAD family member 4): Luciferase reporter assay, Western blotting, qRT-PCR, Immunofluorescence, Flow cytometry (site UGCUAAGAAGCCUAUPAGAGGA); PMID 38297261

Weak evidence from HITS-CLIP, PMID 19536157 (59):
AMOTL1 ANKMY1 ARHGEF37 ASIC4 ATP6V1C1 B4GALNT3 BTN3A2 C22orf46P CARHSP1 CCBE1 CEP43 CLTC CMKLR1 CRAMP1 DNAAF9 EIF2B5 ELP2 ENPP5 FLYWCH2 GADD45GIP1 GGA1 GJB7 GNG2 GRAMD1B GRIK3
GRM8 IL15 KCNRG LDLRAD4 LHX5 MEF2D MUC17 NECAB3 NR2F6 OPA3 PIGG PINX1 RAB21 RAPGEF6 RNF217 RPS9 SEC14L6 SLC16A5 SLC43A1 SMAD5 SYTL4 TARDBP TAS2R4 TLCD2 TP53INP2
TYRO3 TYRP1 VMA12 VPS13A ZG16 ZNF470 ZNF619 ZNF724 ZSWIM9

Weak evidence from HITS-CLIP, PMID 21572407 (1):
TMEM184B

Weak evidence from HITS-CLIP, PMID 23313552 (4):
RSBN1, PLEKHS1, ZNF185, MBNL1

Weak evidence from HITS-CLIP, PMID 23824327 (128):
MRM3 SLC6A8 AFF3 SLC7A14 STC1 PLSCR1 CLMP ADAM19 PRSS23 GDAP1L1 EPPIN-WFDC6 GPR55 DIP2C COL19A1 PABPN1 TMEM109 SDHAF2 C4orf36 MGAT5 SLC25A25 ZCCHC2 NUCB1 REEP2 CISD3 FAAP24
ID4 VASH1 UGT8 PRKCB SLC38A5 FGF9 SRCIN1 MTARC2 RBMS3 SYNJ2BP ACSBG1 APOL6 MLXIPL DSTYK POLR3G SSR3 PTGFRN TMCC2 LPXN SMG7 CCDC174 GOLGA3 ZNF99 EPPIN TULP4
VPS13D ITGA1 C1orf115 ENAH EHD4 MYPN PAGR1 PHAX OR6A2 TRIM35 RUNX1T1 SEL1L3 RALY STON2 RYK RCAN1 SPANXN1 ZNF516 SHOX2 PLXNA3 FAM167B PALM2AKAP2 A1CF ATP2B3 ZFP30
PLCXD3 PAIP2B MACF1 CNNM4 GATD3 APP TAB1 SPANXN5 TXLNB IP6K1 WEE1 TNRC6C ABCC12 RBM47 EIF2B2 DIS3L ESS2 BCL2L2-PABPN1 TGFBR3 FBXO42 RAB17 ZNF638 LRRFIP1 MTG1 GOLIM4
CBX6 HMGCS1 PITPNM3 FRMD6 CYP27C1 MRPS15 HHIPL1 ATP6AP1L PIP4K2B IGLON5 STXBP2 C15orf40 RAPGEF1 ARL3 SLC22A6 SPN POLG HMGB1 DHTKD1 CSNK1G2 PAQR8 LINC00598 BARHL2 SYNGR1 CCDC90B
DENND5B PTGDR2 AMZ1

Weak evidence from HITS-CLIP, PMID 27418678 (1):
RGS16

Weak evidence from PAR-CLIP, PMID 20371350 (5):
EFHC1, NUP50, RFWD3, SIVA1, ZNF107

Weak evidence from PAR-CLIP, PMID 21572407 (6):
ACVR2B, HNRNPF, RBFOX2, SYAP1, VPS4B, ZNF844

Weak evidence from PAR-CLIP, PMID 22012620 (7):
- CALHM5 (calcium homeostasis modulator family member 5)
- DPYSL2 (dihydropyrimidinase like 2)
- RAF1 (Raf-1 proto-oncogene, serine/threonine kinase)
- SCML2 (Scm polycomb group protein like 2)
- SPIC (Spi-C transcription factor)
- TGOLN2 (trans-golgi network protein 2)
- TIPARP (TCDD inducible poly(ADP-ribose) polymerase)

Weak evidence from PAR-CLIP, PMID 22100165 (1):
LUZP1

Weak evidence from PAR-CLIP, PMID 22291592 (1):
- SLC23A1 (solute carrier family 23 member 1)

Weak evidence from PAR-CLIP, PMID 23446348 (1):
HSPA13

Weak evidence from PAR-CLIP, PMID 23592263 (3):
- ADM (adrenomedullin)
- UBXN2B (UBX domain protein 2B)
- FOXQ1 (forkhead box Q1)

Weak evidence from PAR-CLIP, PMID 26701625 (3):
- ALDOA (aldolase, fructose-bisphosphate A)
- MYO18A (myosin XVIIIA)
- SEPTIN8 (septin 8)

Weak evidence from PAR-CLIP, PMID 27292025 (6):
ANGEL2, CEP57, PLA2G12A, PPP1R11, S1PR1, SPATA2
